Organism: Homo sapiens
Source: CORUM
Cell line: in vitro
Purification: x-ray crystallography
Reference: PMID 16467855

Subunits (1):
- FOLH1 (folate hydrolase 1): Glutamate carboxypeptidase 2; 2 copies

Complex: FOLH1 homodimer
Membrane-bound glutamate carboxypeptidase II (GCPII) is a zinc metalloenzyme that catalyzes the hydrolysis of the neurotransmitter N-acetyl-L-aspartyl-L-glutamate (NAAG) to N-acetyl-L-aspartate and L-glutamate.
Synonyms: Glutamate carboxypeptidase 2 complex
Functions: plasma membrane; proteolysis; C-terminal protein deglutamylation
Disease: Potent and selective FOLH1 inhibitors have been shown to decrease brain glutamate and provide neuroprotection in preclinical models of stroke, amyotrophic lateral sclerosis, and neuropathic pain.
Drugs: Piflufolastat F 18 (target is glutamate carboxypeptidase 2) is approved for PET of PSMA positive lesions in men with prostate cancer with suspected metastasis who are candidates for initial definitive therapy or with suspected recurrence based on elevated serum prostate specific antigen (PSA) level (34292532).
